Decreased ALDH1A (RALDH) activity leading to decreased fertility via disrupted meiotic initiation of fetal oogonia
Adverse outcome pathway 398, AOP-Wiki. Short name: Decreased ALDH1A activity leading to decreased fertility
OECD status: Under Development

Abstract:
This AOP links inhibition of ALDH1A during fetal life with female infertility in adulthood. A key step in this AOP is a reduction in all-trans retinoic acid (atRA) locally in the fetal ovary, which prevents resident germ cells (oocytes) from entering meiosis. Evidence for this AOP, especially upstream events, draws heavily from mouse studies, both genetic models and from exposure studies (including explanted ovaries). Human evidence is also available, especially for downstream events where the oocyte pool/ovarian reserve is known to directly impact on fertility. In reproductive toxicity (animal studies and human epidemiology) fertility is an apical endpoint of high importance and has strong utility for chemical safety assessments. Infertility can be caused by many, and varied, factors, but this AOP focusses on linking perturbed meiosis through disrupted atRA signaling during development, thus supporting the use of data from in silico and in vitro measurements for interference with nuclear receptor activity (RAR/RXR) and atRA synthesis/expression to infer potential to cause in vivo effects.

Events in order:
1. Molecular initiating event: Decreased, ALDH1A (RALDH) enzyme activity [molecular level]
2. Key event: Decreased, all-trans retinoic acid (atRA) concentration [tissue level]
3. Key event: Decreased, Retinoic Acid Receptor Activation [tissue level]
4. Key event: Disrupted, initiation of meiosis of oogonia in the ovary [cellular level]
5. Key event: Decreased, size of the ovarian reserve [organ level]
6. Key event: disrupted, ovarian cycle [individual level]
7. Adverse outcome: decreased, Fertility [individual level]

Causal links:
- Decreased, ALDH1A (RALDH) enzyme activity -> Decreased, all-trans retinoic acid (atRA) concentration (adjacent, evidence high, quantitative understanding moderate)
- Decreased, all-trans retinoic acid (atRA) concentration -> Decreased, Retinoic Acid Receptor Activation (adjacent)
- Decreased, Retinoic Acid Receptor Activation -> Disrupted, initiation of meiosis of oogonia in the ovary (adjacent)
- Disrupted, initiation of meiosis of oogonia in the ovary -> Decreased, size of the ovarian reserve (adjacent, evidence high, quantitative understanding moderate)
- Decreased, size of the ovarian reserve -> disrupted, ovarian cycle (adjacent, evidence moderate, quantitative understanding low)
- disrupted, ovarian cycle -> decreased, Fertility (adjacent, evidence high, quantitative understanding low)
- Decreased, all-trans retinoic acid (atRA) concentration -> Disrupted, initiation of meiosis of oogonia in the ovary (non-adjacent)

Taxa (evidence): mouse (high), rat (moderate), human (moderate)
Life stages: Development (high)
Sex: Female (high)

Background:
In mammals, the primordial germ cells are initially ‘bipotential’. They will develop into either oocytes or gonocytes in ovaries or testis, respectively, depending on cues from the somatic environment. Germ cells in the developing testis will enter a quiescent state and reactivate at the onset of puberty. In contrast, germ cells in the developing ovary will enter meiosis (prophase I) during fetal life. A key signaling event for this sexual dimorphic germ cell programming is retinoid signaling, with all-trans retinoic acid (atRA) acting as a meiosis-inducing factor (Spiller & Bowles, 2019).
The source of atRA during ovary development differs to some degree between species. In mice, the adjacent mesonephros, which expresses two enzymes necessary for the final step in atRA production, ALDH1A2 and ALDH1A3, is likely the main source of atRA at early developmental stages (Bowles et al, 2018; Bowles et al, 2006; Koubova et al, 2006; Niederreither et al, 1999). There is also the capacity for atRA to be produced within the ovary itself, due to local expression of the atRA-synthesizing enzyme ALDH1A1 (Bowles et al, 2016; Mu et al, 2013).
In humans, ALDH1A enzymes (ALDH1A, -1B and -1C) are expressed in both testes and ovaries of the developing fetus, which suggest a capacity for de novo synthesis of atRA (Childs et al, 2011; Jørgensen & Rajpert-De Meyts, 2014; le Bouffant et al, 2010), as is also the case in rabbits (Díaz-Hernández et al, 2019). One team studying human fetal ovaries reported a peak of ALDH1A1 expression at the onset of meiosis (le Bouffant et al, 2010), suggesting that meiotic onset in the human ovary depends on provision of atRA at the correct time. There seems to be conservation from rodent to human in terms of the requirement for atRA to induce the pre-meiotic factor STRA8. However, in mice atRA is produced by adjacent tissue and is present at high concentrations in the ovaries, whereas in human ovaries RA is present at only low levels and is then actively produced to induce meiosis in the ovary (Spiller & Bowles, 2019).

Development strategy:
An initial scoping search of open literature was performed using pre-set search terms (appendix A, 3aztqge6hj_App_A_search_terms.pdf), serving to collate an unbiased catalogue of literature beyond that of the AOP developer’s expertise, as well as content of a Draft Research Report on retinoid signaling and potential links to reproductive toxicity (Nilsson 2020). Based on this literature search (which yielded 97 publications) and expert knowledge, a putative AOP relevant for ovary development and female infertility was identified. A draft AOP including interim KEs and KERs were constructed, followed by preliminary essentiality assessments. Having established which modules to include in the AOP string, all KEs and KERs were developed as described individually.

Regulatory relevance (decreased, Fertility):
Under REACH, information on reproductive toxicity is required for chemicals with an annual production/importation volume of 10 metric tonnes or more. Standard information requirements include a screening study on reproduction toxicity (OECD TG 421/422) at Annex VIII (10-100 t.p.a), a prenatal developmental toxicity study (OECD 414) on a first species at Annex IX (100-1000 t.p.a), and from March 2015 the OECD 443(Extended One-Generation Reproductive Toxicity Study) is reproductive toxicity requirement instead of the two generation reproductive toxicity study (OECD TG 416). If not conducted already at Annex IX, a prenatal developmental toxicity study on a second species at Annex X (≥ 1000 t.p.a.).
Under the Biocidal Products Regulation (BPR), information is also required on reproductive toxicity for active substances as part of core data set and additional data set (EU 2012, ECHA 2013). As a core data set, prenatal developmental toxicity study (EU TM B.31) in rabbits as a first species and a two-generation reproduction toxicity study (EU TM B.31) are required. OECD TG 443 (Extended One-Generation Reproductive Toxicity Study) shall be considered as an alternative approach to the multi-generation study.) According to the Classification, Labelling and Packaging (CLP) regulation (EC, 200; Annex I: 3.7.1.1): a) “reproductive toxicity” includes adverse effects on sexual function and fertility in adult males and females, as well as developmental toxicity in the offspring; b) “effects on fertility” includes adverse effects on sexual function and fertility; and c) “developmental toxicity” includes adverse effects on development of the offspring.

Overall assessment:
The majority of evidence supporting this AOP is derived from mouse studies, both in vitro (fetal ovary cultures) and in vivo (incl. genetic mouse models). There is also evidence from humans (in vitro ovary cultures), yet it is also recognized that there are some differences between mice and humans with regard to atRA synthesis, expression and potential role in meiotic initiation. Notably, an important link, yet not described as a separate key event, is the role for Stra8 in meiotic initiation alongside the established role for atRA to control Stra8 expression via RAR/RXR.
The evidence linking MIE with KE1 is considered as strong and regarded as canonical knowledge. Likewise, evidence for the downstream key events linking reduced oocyte pool/ovarian reserve with reduced fertility is very strong and regarded as canonical knowledge. The weak link in the overall AOP is the connection between reduced atRA levels and fertility via loss of oocytes during development. To strengthen this link, more evidence must be obtained; nevertheless, the remaining links are very strong and can be used to assess the impact of chemical stressors on female fertility. Yet, caution should be exercised with directly linking inhibition of ALDH1A2 with reduced fertility.

Domain of applicability:
-
Sex: This AOP applies to females. atRA is also involved in meiosis of testicular gonocytes, but this occurs postnatally. In the female ovaries, atRA induces meiosis of oocytes during gestation, thus the spatiotemporal expression of atRA in the ovaries are tightly controlled. Finally, as this AOP is concerned with establishing the ovarian reserve/follicle pool through mechanisms that are unique to ovaries, restricting the AOP to female only is appropriate.
-
Life stages: This AOP spans the period from mid- to late-gestation in mammals, all the way to adulthood where fertility is manifested. The upstream event pertains to fetal/neonatal life stages, whereas the downstream events pertain to adult reproductive life stages.
-
Taxonomy: Strongest evidence for the role of atRA in regulating oocyte entry into meiosis stems from mouse studies, so the taxonomic applicability is strongest for this animal model. Studies have also been done in rats. Evidence for the same mechanisms in humans is less substantiated (Li & Clagett-Dame, 2009; Griswold et al, 2012; Spiller & Bowles, 2022; Jørgensen & Rajpert-De Meyts, 2014).

Essentiality of the key events:
The essentiality of each key event (KE) was evaluated, meaning that if an upstream KE is blocked or does not occur, subsequent downstream KEs or the adverse outcome (AO) are prevented or altered. Both direct and indirect evidence of essentiality were assessed according to the OECD developer’s handbook (see Appendix B, 1t3n0mxigk_App_B_Essentiality_2025.pdf) with a summary provided in Table 1.
Table 1: Essentiality assessment of KEs for AOP 398
Retrieved literature and overall assessments are detailed in Appendix B. ****substantial evidence, ***good evidence, **moderate evidence, *some evidence.
Event | Direct evidence | Indirect evidence | Contradictory evidence | Overall essentiality assessment
KE-1880 | **** | | *** | Low
KE-1881 | **** | | **** | Low
KE-1882 | **** | | | High
KE-1883 | | *** | * | Moderate
KE-405 | | ** | | Moderate
Uncertainties, inconsistencies and data gaps
In mice, there is strong evidence to support the view that atRA is important for initiating meiosis in germ cells (Bowles et al, 2016; Spiller et al, 2017; Teletin et al, 2017). Some studies suggest that atAR is not critical but important for meiotic entry under normal physiological conditions by evidencing meiosis in Aldh1a1, Aldh1a2 and Aldh1a3 ablated mice, individually and in tandem (Bellutti et al, 2019; Chassot et al, 2020; Kumar et al, 2011); however, additional studies have shown redundant roles between all three Aldha isoforms which can compensate for deletion of one or two (Bowles et al, 2016). More specifically, both double (Aldh1a2/3) and triple (Aldh1a1/2/3) knockout mouse models display reduced Stra8 expression in oocytes, yet oocytes eventually go through meiosis, which could suggest a redundant role for atRA for meiosis in the ovaries (Chassot et al, 2020; Kumar et al, 2011). A similar phenotype with reduced Stra8 expression but eventual meiotic initiation is seen for deletion of atRA receptors RAR-α, -β, -γ) in mice (Vernet et al, 2020). But, although RAR knockouts were also capable of producing offspring, it remains unclear if any of the above-mentioned mouse models display impaired fertility or whether the size of their oocyte pools are affected.

Weight of evidence:
Biological Plausibility, coherence, and consistency of the experimental evidence
The role for ALDH1A2 in the synthesis of atRA is well established as an essential component of regulating regional expression of retinoid species during development. It is also well established that atRA is an inducer of meiosis in germ cells in mice; however, there is some debate about the essentiality of atRA in this process in human fetal ovaries. The requirement for oocytes to enter the first phase of meiosis during fetal development is also well established, hence the biological plausibility linking meiotic failure with loss of oocytes at later developmental stages is strong.
Although non-meiotic oocytes can survive in germ cell nests and during nest breakdown, they will ultimately be eliminated from the oocyte pool of competent follicles. There is therefore a direct link between meiotic entry and fertility during adulthood. Thus, this AOP provides a plausible chain of events linking reduced atRA during fetal life with reduced ovarian reserve and fertility during reproductive age. The strength of the downstream KEs and KER – reduced ovarian reserve and reduced fertility – is very well documented and thus the biological plausibility is very strong. Evidence for a direct link between the AO and perturbed atRA synthesis, or reduced atRA levels, during early development comes mainly from mouse studies; yet the relationship is regarded biologically plausible also in humans, but with weight of evidence not being as strong.
The overall evidence assessment scores for each KER is summarized in the below Table:
Table 2: Biological plausibility of key event relationships of AOP-398.
ID | Assessment score | Rationale
KER-2401 | High | It is well established that atRA is synthesized from retinaldehyde by the enzyme ALDH1A.
KER-2477 | Moderate | A large body of evidence supports that atRA is involved in initiation of meiosis in ovarian germ cells but there also is conflicting data indicating that atRA is not the only determining factor.
KER-2481 | High | It is well established that germ cells must enter meiosis prophase I during fetal development to establish the primordial follicles that ultimately make up the ovarian follicle pool.
KER-2525 | Moderate | It is highly plausible that a reduced number of primordial follicles leads to irregularities in the ovarian cycle. The main challenge lies with quantification of effect and hence uncertainties regarding when the effect manifests relative to reduction in primordial follicles.
KER-394 | High | It is well established that ovarian cyclicity is related to fertility.
Empirical support
Concordance of dose-response relationships
The quantitative understanding of dose-response relationships in this AOP is limited. Whilst the relative levels of endogenous atRA produced by the ovary (for any species) remains unknown, similarly, the quantitative relationship between atRA levels and induction of meiosis also remains unclear. Nevertheless, it is has been conclusively shown that low levels of exogenous atRA can induce mouse and rat germ cells to enter meiosis both in vitro and ex vivo (Bowles et al, 2006; Livera et al, 2000). Likewise, atRA is necessary to achieve meiosis in in vitro-derived oocytes via PGCLCs (Miyauchi et al, 2017).
Temporal concordance among the key events and the adverse outcome
This AOP bridges two different life stages: fetal/perinatal and adult/reproductive age. The adverse outcome is the result of perturbation taking place during early stages of ovary development. In mice, rats and humans, the oocytes must enter meiosis prophase in order to establish the follicle pool/ovarian reserve postnatally. Thus, the AOP focusses on chemical perturbations during fetal life, which occurs around E13-E16 in mice and E15-E18 is rats, or first trimester in humans (Peters, 1970), but the adverse outcome does not manifest until adulthood.
There is strong temporal concordance between the various key events, from inhibition of ALDH1A2 (RALDH2) that leads to reduced atRA synthesis. In turn, atRA must be present in the fetal ovaries at the time when oocytes are supposed to enter meiosis mid-gestation in mice (or first trimester in human). With a significant reduction in available atRA the oocytes will not enter meiosis, ultimately leading to the downstream key event of loss of oocytes beyond what is normal. The number of oocytes, or the oocyte pool/ovarian reserve, in turn will affect ovary function and fertility at reproductive stages, hence the temporal sequence of events is rational based on the biological process.
Strength, consistency, and specificity of association of adverse effect and initiating event
In mice, there is strong evidence to support the view that atRA is an inducer of meiosis in germ cells, with consistent results from in vitro (PGCLCs), ex vivo (ovary cultures) and in vivo studies as listed under KE 2477. There is strong evidence showing the importance of RA for female fertility, but this relates to many aspects of reproductive development and function from fetal life to adulthood, including maintaining pregnancy (Clagett-Dame & Knutson, 2011). Thus, it can be difficult to distill exactly how atRA-controlled meiotic entry of oocytes directly link to reduced fertility. Nevertheless, a direct relationship is strongly supported by the fact that Stra8-depleted mice are infertile with small ovaries lacking oocytes (Baltus et al, 2006) and that Stra8 induction in germ cells is controlled by atRA in mice, rats and humans (Bowles et al, 2006; Childs et al, 2011; Koubova et al, 2006; Livera et al, 2000). Furthermore, vitamin A-deficient (VAD) mice display delayed or failed meiotic entry of fetal oocytes depending on level of Vitamin A deficiency (Li & Clagett-Dame, 2009).
More detailed descriptions and supporting references are found at respective KER pages on AOPwiki. Overall assessments are summarized in Table 3.
Table 3: Empirical evidence for key event relationships of AOP-398.
ID | Assessment score | Rationale
KER-2401 | Moderate | Evidence exists but only for one stressor, WIN18,466.
KER-2477 | Low | There are several studies with several different stressors that affect RA levels or RAR activity also affecting meiosis, but there also is conflicting data indicating that atRA is not the sole determining factor governing this process.
KER-2481 | High | There are studies with several stressors showing same effect on meiosis and fertility.
KER-2525 | High | There are studies with several stressors showing reduced number of follicles and affected ovarian cycling.
KER-394 | Moderate | Although strong empirical evidence exists from numerous studies, they are chiefly based on the assessment of a single substance, DEHP.

Known modulating factors:
Modulating Factor (MF) | Influence or Outcome | KER(s) involved
| |

Quantitative considerations:
This AOP is still largely qualitative, as the quantitative understanding between chemical potency and perturbation of KEs are insufficient. This relates to the dose-response relationship between concentrations of atRA in the ovary relative to meiotic initiation of oocytes. It also relates to the relationship between number of lost oocytes during development relative to the oocyte pool/ovarian reserve, as there naturally is a large loss of oocytes during development.

Potential applications:
Currently disrupted retinoid signaling is not directly tested for in OECD TG studies; however, in, for example, the identification of endocrine disruptors, the R-modality is highlighted as a pathway that should be included. Hence, this AOP provides added support for inclusion of retinoid signaling-relevant assays to be included in testing or screening strategies.
This AOP can be used to identify chemicals that inhibit ALDH1A activity (e.g., through in vitro assays for retinoic acid biosynthesis) as potential reproductive toxicants, facilitating prioritization for further testing. It also provides a mechanistic basis for linking molecular-level perturbations to reproductive outcomes, supporting weight-of-evidence approaches in regulatory risk assessment and justifying restrictions on chemicals identified as disrupting this pathway.

References:
Baltus AE, Menke DB, Hu YC, Goodheart ML, Carpenter AE, de Rooij DG, Page DC (2006) In germ cells of mouse embryonic ovaries, the decision to enter meiosis precedes premeiotic DNA replication. Nat Genet 38: 1430-1434
Bellutti L, Abby E, Tourpin S, Messiaen S, Moison D, Trautmann E, Guerquin MJ, Rouiller-Fabre V, Habert R, Livera G (2019) Divergent Roles of CYP26B1 and Endogenous Retinoic Acid in Mouse Fetal Gonads. Biomolecules 9: 536
Bowles J, Feng CW, Inseson J, Miles K, Spiller CM, Harley VR, Sinclair AH, Koopman P (2018) Retinoic Acid Antagonizes Testis Development in Mice. Cell Rep 24: 1330-1341
Bowles J, Feng CW, Miles K, Inseson J, Spiller CM, Koopman P (2016) ALDH1A1 provides a source of meiosis-inducing retinoic acid in mouse fetal ovaries. Nat Commun 7: 10845
Bowles J, Knight D, Smith C, Wilhelm D, Richman J, Mamiya S, Yashiro K, Chawengsaksophak K, Wilson MJ, Rossant J, Hamada H, Koopman P (2006) Retinoid signaling determines germ cell fate in mice. Science 312: 596-600
Chassot AA, Le Rolle M, Jolivet G, Stevant I, Guigonis JM, Da Silva F, Nef S, Pailhoux E, Schedl A, Ghyselinck NB, Chaboissier MC (2020) Retinoic acid synthesis by ALDH1A proteins is dispensable for meiosis initiation in the mouse fetal ovary. Sci Adv 6: eaaz1261
Chatzi C, Cunningham TJ, Duester G (2013) Investigation of retinoic acid function during embryonic brain development using retinaldehyde-rescued Rdh10 knockout mice. Dev Dyn 242: 1056-1065
Childs AJ, Cowan G, Kinnell HL, Anderson RA, Saunders PTK (2011) Retinoic Acid signalling and the control of meiotic entry in the human fetal gonad. PLoS One 6: e20249
Clagett-Dame M, Knutson D (2011) Vitamin A in Reproduction and Development. Nutrients 3: 385-428
Díaz-Hernández V, Caldelas I, Merchant-Larios H (2019) Gene Expression in the Supporting Cells at the Onset of Meiosis in Rabbit Gonads. Sex Dev 13: 125-136
Feng CW, Burnet G, Spiller CM, Cheung FKM, Chawengsaksophak K, Koopman P, Bowles J (2021) Identification of regulatory elements required for Stra8 expression in fetal ovarian germ cells of the mouse. Development 148: dev194977
Griswold MD, Hogarth CA, Bowles J, Koopman P (2012) Initiating meiosis: the case for retinoic acid. Biol Reprod 86: 35
Grive KJ, Freiman RN (2015) The developmental origins of the mammalian ovarian reserve. Development 142: 2554-2563
Jørgensen A, Rajpert-De Meyts E (2014) Regulation of meiotic entry and gonadal sex differentiation in the human: normal and disrupted signaling. Biomol Concepts 5: 331-341
Kalampokas T, Shetty A, Maheswari A (2014) Vitamin A Deficiency and Female Fertility Problems: A Case Report and Mini Review of the Literature. J Women's Health Care 3: 6
Koubova J, Menke DB, Zhou Q, Capel B, Griswold MD, Page DC (2006) Retinoic acid regulates sex-specific timing of meiotic initiation in mice. Proc Natl Acad Sci U S A 103: 2474-2479
Krężel W, Rühl R, de Lera AR (2019) Alternative retinoid X receptor (RXR) ligands. Mol Cell Endocrinol 491: 110436
Kumar S, Chatzi C, Brade T, Cunningham TJ, Zhao X, Duester G (2011) Sex-specific timing of meiotic initiation is regulated by Cyp26b1 independent of retinoic acid signalling. Nat Commun 2: 151
le Bouffant R, Guerquin MJ, Duquenne C, Frydman N, Coffigny H, Rouiller-Fabre V, Frydman R, Habert R, Livera G (2010) Meiosis initiation in the human ovary requires intrinsic retinoic acid synthesis. Hum Reprod 25: 2579-2590
Li H, Clagett-Dame M (2009) Vitamin A deficiency blocks the initiation of meiosis of germ cells in the developing rat ovary in vivo Biol Reprod 81: 996-1001
Livera G, Rouiller-Fabre V, Valla J, Habert R (2000) Effects of retinoids on the meiosis in the fetal rat ovary in culture. Mol Cell Endocrinol 165: 225-231
Miyauchi H, Ohta H, Nagaoka S, Nakaki F, Sasaki K, Hayashi K, Yabuta Y, Nakamura T, Yamamoto T, Saitou M (2017) Bone morphogenetic protein and retinoic acid synergistically specify female germ-cell fate in mice. EMBO J 36: 3100-3119
Mu X, Wen J, Guo M, Wang J, Li G, Wang Z, Teng Z, Cui Y, Xia G (2013) Retinoic acid derived from the fetal ovary initiates meiosis in mouse germ cells. J Cell Physiol 228: 627-639
Niederreither K, Subbarayan V, Dollé P, Chambon P (1999) Embryonic retinoic acid synthesis is essential for early mouse post-implantation development. Nat Genet 21: 444-448
Nilsson, C and Working Group (2020) Retinoids in Mammalian Reproduction, with an Initial Scoping Effort to Identify Regulatory Methods. Available at https://norden.diva-portal.org/smash/record.jsf?pid=diva2%3A1424722&dswid=-4522
Peters H (1970) Migration of gonocytes into the mammalian gonad and their differentiation. Philos Trans R Soc Lond B Biol Sci 259: 91-101
Shannon SR, Moise AR, Trainor PA (2017) New insights and changing paradigms in the regulation of vitamin A metabolism in development. Wiley Interdiscip Rev Dev Biol 6: 10.1002/wdev.1264
Spiller C, Bowles J (2019) Sexually dimorphic germ cell identity in mammals. Curr Top Dev Biol 134: 252-288
Spiller C, Koopman P, Bowles J (2017) Sex Determination in the Mammalian Germline. Annu Rev Genet 51: 265-285
Teletin M, Vernet N, Ghyselinck NB, Mark M (2017) Roles of Retinoic Acid in Germ Cell Differentiation. Curr Top Dev Biol 125: 191-225
Vernet N, Condrea D, Mayere C, Féret B, Klopfenstein M, Magnant W, Alunni V, Teletin M, Souali-Crespo S, Nef S, Mark M, Ghyselinck NB (2020) Meiosis occurs normally in the fetal ovary of mice lacking all retinoic acid receptors. Sci Adv 6: eaaz1139